Pathway: L-phenylalanine degradation
Organism: Pseudomonas putida (strain W619)

Class: Amino-acid degradation

Sub-pathway: acetoacetate and fumarate from L-phenylalanine
Step 4 of 6: Homogentisate 1,2-dioxygenase, gene hmgA (PputW619_0817), UniProt B1J390, EC 1.13.11.5
  homogentisate + O2 = 4-maleylacetoacetate + H(+) [RHEA:15449]
  Cofactors: Fe cation
  Evidence for the pathway: by sequence model
